Rbx1 (MGI:MGI:1891829)
Organism: Mus musculus
Type: Gene Ontology causal activity model

Annotated activities:
- Rbx1 has cullin family protein binding [GO_REF:0000008]
- Rbx1 acts causally upstream of or within protein monoubiquitination [PMID 21343341]
- Rbx1 acts causally upstream of or within protein catabolic process [PMID 15601820]
- Rbx1 acts causally upstream of or within protein K48-linked ubiquitination (input PR:000050233; output PR:000050234) [PMID 29593216]
- Rbx1 acts causally upstream of or within protein ubiquitination [PMID 10213691]
- Rbx1 has protein binding; input Cul1 [PMID 16880526]
- Rbx1 has protein binding; input Cul7 [PMID 16880526]
- Rbx1 has protein binding; input Fbxw2 [PMID 19398581]
- Rbx1 has protein binding; input Vhl [PMID 15601820]
- Rbx1 has protein binding; input Skp2 [PMID 19398581]
- Rbx1 has protein binding; input Neurl2 [PMID 14960280]
- Rbx1 has protein binding; input Neurl1a [PMID 14960280]
- Rbx1 has ubiquitin protein ligase activity [GO_REF:0000008]
- Rbx1 has ubiquitin-ubiquitin ligase activity [GO_REF:0000008]
Other statements:
- Rbx1 (part of SCF ubiquitin ligase complex) [PMID 10213691]
- Rbx1 (part of cullin-RING ubiquitin ligase complex) [GO_REF:0000008]